A KEGG module

[Reaction steps]
1) L-Glutamyl-tRNA(Glu) => (S)-4-Amino-5-oxopentanoate. L-Glutamyl-tRNA(Glu) + NADPH + H+ <=> (S)-4-Amino-5-oxopentanoate + tRNA(Glu) + NADP+ (R04109, EC 1.2.1.70); catalysed by glutamyl-tRNA reductase (hemA, K02492). Genes: Arabidopsis HEMA2, HEMA1, HEMA3; E. coli hemA.
2) (S)-4-Amino-5-oxopentanoate => 5-Aminolevulinate. 5-Aminolevulinate <=> (S)-4-Amino-5-oxopentanoate (R02272, EC 5.4.3.8); catalysed by glutamate-1-semialdehyde 2,1-aminomutase (hemL, K01845). Genes: Arabidopsis GSA2, GSA1; E. coli hemL.
3) 5-Aminolevulinate => Porphobilinogen. 2 5-Aminolevulinate <=> Porphobilinogen + 2 H2O (R00036, EC 4.2.1.24); catalysed by porphobilinogen synthase (hemB, ALAD, K01698). Genes: human ALAD; budding yeast HEM2; Arabidopsis hemb2, HEMB1; E. coli hemB.
4) Porphobilinogen => Hydroxymethylbilane. 4 Porphobilinogen + H2O <=> Hydroxymethylbilane + 4 Ammonia (R00084, EC 2.5.1.61); catalysed by hydroxymethylbilane synthase (hemC, HMBS, K01749). Genes: human HMBS; budding yeast HEM3; Arabidopsis HEMC; E. coli hemC.
5) Hydroxymethylbilane => Uroporphyrinogen III. Hydroxymethylbilane <=> Uroporphyrinogen III + H2O (R03165, EC 4.2.1.75); catalysed by uroporphyrinogen-III synthase (hemD, UROS, K01719), uroporphyrinogen III methyltransferase / synthase (cobA-hemD, K13542). Genes: human UROS; budding yeast HEM4; Arabidopsis HEMD; E. coli hemD.
6) Uroporphyrinogen III => Coproporphyrinogen III. Uroporphyrinogen III <=> Coproporphyrinogen III + 4 CO2 (R03197, EC 4.1.1.37); catalysed by uroporphyrinogen decarboxylase (hemE, UROD, K01599). Genes: human UROD; budding yeast HEM12; Arabidopsis HEME2, HEME1; E. coli hemE.
7) Coproporphyrinogen III => Coproporphyrin III. Coproporphyrinogen III + 3 Oxygen <=> Coproporphyrin III + 3 Hydrogen peroxide (R04178, EC 1.3.3.15); catalysed by protoporphyrinogen/coproporphyrinogen III oxidase (PPOX, hemY, K00231). Genes: human PPOX; budding yeast HEM14; Arabidopsis PPOX, HEMG2.
8) Coproporphyrin III => Fe-coproporphyrin III. Fe-coproporphyrin III + 2 H+ <=> Coproporphyrin III + Fe2+ (R11329, EC 4.99.1.9); catalysed by protoporphyrin/coproporphyrin ferrochelatase (hemH, FECH, K01772). Genes: human FECH; budding yeast HEM15; Arabidopsis FC2, FC1; E. coli hemH.
9) Fe-coproporphyrin III => Heme. Fe-coproporphyrin III + 2 Hydrogen peroxide <=> Heme + 2 CO2 + 4 H2O (R11522, EC 1.3.98.5); catalysed by hydrogen peroxide-dependent heme synthase (hemQ, K00435).

[Required orthologs, block by block]
1) glutamyl-tRNA reductase (hemA, K02492)
2) glutamate-1-semialdehyde 2,1-aminomutase (hemL, K01845)
3) porphobilinogen synthase (hemB, ALAD, K01698)
4) hydroxymethylbilane synthase (hemC, HMBS, K01749)
5) uroporphyrinogen-III synthase (hemD, UROS, K01719) or uroporphyrinogen III methyltransferase / synthase (cobA-hemD, K13542)
6) uroporphyrinogen decarboxylase (hemE, UROD, K01599)
7) protoporphyrinogen/coproporphyrinogen III oxidase (PPOX, hemY, K00231)
8) protoporphyrin/coproporphyrin ferrochelatase (hemH, FECH, K01772)
9) hydrogen peroxide-dependent heme synthase (hemQ, K00435)

[Logical definition]
K02492 K01845 K01698 K01749 (K01719,K13542) K01599 K00231 K01772 K00435

This module is Heme biosynthesis, bacteria, glutamyl-tRNA => coproporphyrin III => heme.
KEGG module M00926
Type: Pathway module

[Pathways]
- Porphyrin metabolism (map00860)
- Metabolic pathways (map01100)
- Biosynthesis of cofactors (map01240)
